nepetalactone biosynthesis (MetaCyc pathway; reactions matched in BKMS-react)

- geranyl diphosphate diphosphatase (EC 3.1.7.11); monoterpenyl-diphosphatase (EC 3.1.7.3); alpha-humulene synthase (EC 4.2.3.104) [Arabidopsis thaliana TPS21]: geranyl diphosphate + H2O = geraniol + diphosphate
   note: natural substrates
   ids: KEGG R08396; MetaCyc RXN-17103,RXN-8618; SABIO-RK 12967; BRENDA BR50059
- (S)-8-oxocitronellyl enol synthase (EC 1.3.1.122): (S)-8-oxocitronellyl enol + NADP+ = (6E)-8-oxogeranial + NADPH + H+
   note: Iridoids are involved in the biosynthesis of many indole alkaloids. The cyclic hemiacetal is readily hydrolysed to the corresponding dial. |CITS: [23172143]|  Enzymatically active iridoil synthases have been demonstrated to contribute to nepetalactone biosynthesis in |FRAME: TAX-39172|. |FRAME: TAX-39172| derived ISYs produced the same stereoisomeric products as |FRAME: MONOMER-20521|. |CITS: [30531909]|; natural substrates
   ids: MetaCyc RXN-20745; BRENDA BR52966
- (S)-8-oxocitronellyl enol synthase (EC 1.3.1.122): (S)-8-oxocitronellyl enol + NAD+ = (6E)-8-oxogeranial + NADH + H+
   note: Iridoids are involved in the biosynthesis of many indole alkaloids. The cyclic hemiacetal is readily hydrolysed to the corresponding dial. |CITS: [23172143]|  Enzymatically active iridoil synthases have been demonstrated to contribute to nepetalactone biosynthesis in |FRAME: TAX-39172|. |FRAME: TAX-39172| derived ISYs produced the same stereoisomeric products as |FRAME: MONOMER-20521|. |CITS: [30531909]|; natural substrates
   ids: MetaCyc RXN-20745_WOP; BRENDA BR52966_WOP
- (+)-cis,trans-nepetalactol synthase (EC 5.5.1.34): (S)-8-oxocitronellyl enol = (+)-cis,trans-nepetalactol
   note: |FRAME: CPD-15030| is produced either through spontaneous cyclization from |FRAME: CPD-22362|, or additional enzyme catalyzed cyclization to |FRAME: CPD-15030| in |FRAME: TAX-39172| |CITS: [30531909]|; natural substrates
   ids: MetaCyc RXN-20744; BRENDA BR52967
- (+)-cis,cis-nepetalactol synthase (EC 5.5.1.35): (S)-8-oxocitronellyl enol = (+)-cis,cis-nepetalactol
   note: |FRAME: CPD-22362| has been shown to be cyclized by enzyme catalysis to |FRAME: CPD-22361| in |FRAME: TAX-39172|. |CITS: [30531909]|; natural substrates
   ids: MetaCyc RXN-20746; BRENDA BR53006
- geraniol 8-hydroxylase (EC 1.14.14.83): geraniol + dioxygen + reduced [NADPH-hemoprotein reductase] = (6E)-8-hydroxygeraniol + oxidized [NADPH-hemoprotein reductase] + H2O
   note: natural substrates, generic, protein
   ids: MetaCyc RXN-8197
- nepetalactol dehydrogenase (EC 1.1.1.419): (+)-cis,trans-nepetalactol + NAD+ = (+)-cis,trans-nepetalactone + NADH + H+
   note: |FRAME: CPLX-9422| is responsible for the NAD+-dependent dehydrogenation of nepetalactol to nepetalactone. |CITS: [30531909]|; natural substrates
   ids: MetaCyc RXN-20747; BRENDA BR52908
- nepetalactol dehydrogenase (EC 1.1.1.419): (+)-cis,cis-nepetalactol + NAD+ = (+)-cis,cis-nepetalactone + NADH + H+
   note: |FRAME: CPLX-9422| is responsible for the NAD+-dependent dehydrogenation of nepetalactol to nepetalactone. |CITS: [30531909]|; natural substrates
   ids: MetaCyc RXN-20748; BRENDA BR52907
- no enzyme assigned; 8-hydroxygeraniol dehydrogenase (EC 1.1.1.324): (6E)-8-hydroxygeraniol + NADP+ = (6E)-8-hydroxygeranial + NADPH + H+
   note: natural substrates
   ids: MetaCyc RXN-9367; SABIO-RK 12976; BRENDA BR50015
- no enzyme assigned; 8-hydroxygeraniol dehydrogenase (EC 1.1.1.324): (6E)-8-hydroxygeraniol + NADP+ = (6E)-8-oxogeraniol + NADPH + H+
   note: natural substrates
   ids: MetaCyc RXN-9368; SABIO-RK 12977; BRENDA BR50016
- no enzyme assigned; 8-hydroxygeraniol dehydrogenase (EC 1.1.1.324): (6E)-8-hydroxygeranial + NADP+ = (6E)-8-oxogeranial + NADPH + H+
   note: natural substrates
   ids: MetaCyc RXN-9369; BRENDA BR50017
- no enzyme assigned; 8-hydroxygeraniol dehydrogenase (EC 1.1.1.324): (6E)-8-oxogeraniol + NADP+ = (6E)-8-oxogeranial + NADPH + H+
   note: natural substrates
   ids: MetaCyc RXN-9370; BRENDA BR50018
Gene names in square brackets are Swiss-Prot proteins with that EC number.